Organism: Mycobacterium tuberculosis H37Rv
Source: Abasy Atlas

Targets (3):
- espA, ESX-1 secretion-associated protein EspA: weak evidence
- kasA, 3-oxoacyl-ACP synthase 1: weak evidence
- Rv0485, transcriptional regulator: weak evidence

Regulon: nadR regulon
Regulator gene: transcriptional regulator NadR
